Organism: Drosophila pseudoobscura pseudoobscura (Fruit fly)

Member: Protein O-mannosyltransferase 1, gene rt, UniProt Q2LZ62, EC 2.4.1.109
  a di-trans,poly-cis-dolichyl beta-D-mannosyl phosphate + L-seryl-[protein] = 3-O-(alpha-D-mannosyl)-L-seryl-[protein] + a di-trans,poly-cis-dolichyl phosphate + H(+) [RHEA:17377]
  a di-trans,poly-cis-dolichyl beta-D-mannosyl phosphate + L-threonyl-[protein] = 3-O-(alpha-D-mannosyl)-L-threonyl-[protein] + a di-trans,poly-cis-dolichyl phosphate + H(+) [RHEA:53396]
  Location: Endoplasmic reticulum membrane; Multi-pass membrane protein
  Evidence for the pathway: curator inference
Member: O-glucosyltransferase rumi, gene rumi, UniProt Q29AU6, EC 2.4.1.-
  Location: Endoplasmic reticulum lumen
  Function: Protein O-glucosyltransferase. Catalyzes the reaction that attaches glucose through an O-glycosidic linkage to a conserved serine residue found in the consensus sequence C-X-S-X-[PA]-C in epidermal growth factor-like repeats. Regulates Notch signaling by glucosylating Notch in the ER, glucosylation is required for the correct folding and cleavage of Notch.
  Evidence for the pathway: by similarity
Member: Protein O-mannosyl-transferase 2, gene tw, UniProt Q29IL2, EC 2.4.1.109
  a di-trans,poly-cis-dolichyl beta-D-mannosyl phosphate + L-seryl-[protein] = 3-O-(alpha-D-mannosyl)-L-seryl-[protein] + a di-trans,poly-cis-dolichyl phosphate + H(+) [RHEA:17377]
  a di-trans,poly-cis-dolichyl beta-D-mannosyl phosphate + L-threonyl-[protein] = 3-O-(alpha-D-mannosyl)-L-threonyl-[protein] + a di-trans,poly-cis-dolichyl phosphate + H(+) [RHEA:53396]
  Location: Endoplasmic reticulum membrane; Multi-pass membrane protein
  Evidence for the pathway: curator inference

Pathway: protein glycosylation (protein modification) in Drosophila pseudoobscura pseudoobscura (Fruit fly).
